SNRPA1: pathway-derived functional interactions
Reactome functional interaction network. Organism: Homo sapiens.

SNRPA1 acts on [catalysis, same complex, shared input] ACIN1, AQR, BCAS2, BUD13, BUD31, C9ORF78, CACTIN, CASC3, CCDC12, CDC5L, CRNKL1, CTNNBL1, CWC15, CWC22, CWC25, CWC27, CWF19L2, DDX41, DHX16, DHX35, DHX38, DHX8, EIF4A3, FAM32A, FAM50A, GCFC2, GPATCH1, GPKOW, HSPA8, ISY1, LENG1, MAGOH, MAGOHB, MFAP1, NKAP, NSRP1, PLRG1, PNN, PPIE, PPIG, PPIL1, PPIL2, PPIL3, PPIL4, PPWD1, PRCC, PRKRIP1, PRPF18, PRPF19, PRPF38A, RBM22, RBM8A, RBMX2, RNF113A, RNPS1, SAP18, SDE2, SLU7, SNIP1, SNW1, STEEP1, SYF2, TFIP11, UBL5, UPF3B, WBP4, WDR70, XAB2, YJU2, ZMAT2, ZNF830.
SNRPA1 acts on and is acted on by [catalysis, same complex, shared input] DHX15, PQBP1, WBP11.
SNRPA1 is acted on by [activation, catalysis, same complex, shared input] U2AF2.
SNRPA1 is acted on by [activation] DKFZP313J1712.
SNRPA1 is acted on by [catalysis, same complex, shared input] DDX5, DHX9, FUS, GTF2F1, GTF2F2, HNRNPA1, HNRNPA2B1, HNRNPA3, HNRNPC, HNRNPD, HNRNPF, HNRNPH1, HNRNPH2, HNRNPK, HNRNPL, HNRNPM, HNRNPR, HNRNPU, HTATSF1, NCBP1, NCBP2, PCBP1, PCBP2, POLR2A, POLR2B, POLR2C, POLR2D, POLR2E, POLR2F, POLR2G, POLR2H, POLR2I, POLR2J, POLR2K, POLR2L, PRPF40A, PTBP1, RBM10, RBM25, RBM39, RBMX, SNRNP70, SNRPA, SNRPB, SNRPC, SNRPD1, SNRPD2, SNRPD3, SNRPE, SNRPF, SNRPG, SRRM2, SRRT, SRSF1, SRSF10, SRSF11, SRSF12, SRSF2, SRSF3, SRSF4, SRSF5, SRSF6, SRSF7, SRSF8, SRSF9, SUGP1, TRA2B, U2AF1, U2AF1L4, YBX1.
SNRPA1 is acted on by [catalysis, shared input] LUC7L3, RBM7, SF1.
SNRPA1 is functionally linked, without direction, to [same complex, shared input] ALYREF, CCAR1, CDC40, DDX23, DDX39B, DNAJC8, EFTUD2, IK, LSM2, LSM3, LSM4, LSM5, LSM6, LSM7, LSM8, MTREX, PPIH, PPP1R8, PRP4K, PRPF3, PRPF31, PRPF4, PRPF6, PRPF8, RBM42, RBM5, SART1, SMU1, SNRNP200, SNRNP27, SNRNP40, SNU13, SRRM1, TCERG1, TXNL4A, USP39.
SNRPA1 is functionally linked, without direction, to [same complex] CD2BP2, CHERP, CLP1, CPSF1, CPSF2, CPSF3, CPSF4, CPSF6, CPSF7, CSTF1, CSTF2, CSTF2T, CSTF3, DDX42, DDX46, ELAVL1, ELAVL2, FIP1L1, HNRNPA0, HNRNPUL1, NUDT21, PABPN1, PAPOLA, PCF11, PHF5A, PUF60, RBM17, SF3A1, SF3A2, SF3A3, SF3B1, SF3B2, SF3B3, SF3B4, SF3B5, SF3B6, SMNDC1, SNRPB2, SNRPN, SYMPK, U2SURP, WDR33.